Pathway figure: Signaling pathways of B cell receptor (BCR)
Paper: MicroRNAs: Potential prognostic and theranostic biomarkers in chronic lymphocytic leukemia. Afgar Ali, et al. EJHaem. 2024 Feb;5(1). PMC10887358, F2
Automatic matches of the figure's words to Homo sapiens gene names (unchecked): CD79B, CD79A, LYN, FYN, SYK, BLNK, PLCG2, BCR, FOXP1, CD22

Caption: Signaling pathways of B cell receptor (BCR). BCR contains a membrane‐bound immunoglobulin molecule (that attaches the antigen) and a heterodimer subunit consisted of Ig‐α and Ig‐β (signal transduction moiety) that has tyrosine kinase properties due to its ITAM motifs. After the activation of BCR, ITAM motifs are phosphorylated by tyrosine‐protein kinase Lyn, proto‐oncogene tyrosine‐protein kinase Fyn and tyrosine‐protein kinase SYK. Phosphorylation of CD79A and CD79B activates a set of kinases and adaptor proteins that ultimately triggers signaling pathways related to cell proliferation and differentiation, including NF‐κB. The miR‐150 and miR‐34a disrupt signal transduction from BCR and inhibit cell proliferation in CLL by negative regulation of FOXP1
